# snapalysin
EC 3.4.24.77
Class: Hydrolases > Acting on peptide bonds (peptidases) > Metalloendopeptidases
Also called: small neutral protease; SnpA gene product (Streptomyces lividans)

Reaction
Hydrolyses proteins with a preference for Tyr or Phe in the P1' position. Has no action on amino-acid p-nitroanilides

Comment
Type example of peptidase family M7.

Orthologs
snapalysin (snpA, K01416)

History
EC 3.4.24.77 created 2001

References
Kurisu G et al. Characterization of a small metalloprotease from Streptomyces caespitosus with high specificity to aromatic residues. J Ferment Bioeng 83:590-592 (1997)
Butler MJ. Snapalysin. In: Barrett AJ, Rawlings ND, Woessner JF (eds). Handbook of Proteolytic Enzymes. London: Handbook of Proteolytic Enzymes; 1998. p. 1134-1135.
Kurisu G et al. Structure of the zinc-binding site in the crystal structure of a zinc endoprotease from Streptomyces caespitosus at 1 A resolution. J Inorg Biochem 82:225-8 (2000) PMID:11132632
